Tgfb1i1 (transforming growth factor beta 1 induced transcript 1)
Mus musculus, PhosphoSitePlus regulatory sites

Protein type: Motility/polarity/chemotaxis; Nuclear receptor co-regulator; Transcription, coactivator/corepressor
UniProt: Q62219

Modified sites with a known effect (2):
- Y38 phosphorylation: TLTPPPPyGHQPQTG | process: cytoskeletal reorganization | note: phosphorylation of this site after EGF induction leads to reduction of Rac activity and formation of lamellipodia | PMID 16183059
- Y60 phosphorylation: TGDKDHLySTVCKPR | process: cytoskeletal reorganization | note: phosphorylation of this site after EGF induction leads to reduction of Rac activity and formation of lamellipodia | PMID 16183059
